Organism: Bacillales
Source: RegPrecise 3
Regulator type: RNA regulatory element
Genomes: Bacillus clausii KSM-K16 (1 genes); Bacillus subtilis subsp. subtilis str. 168 (4 genes); Bacillus cereus ATCC 14579 (1 genes); Geobacillus kaustophilus HTA426 (34 genes); Bacillus halodurans C-125 (16 genes); Bacillus licheniformis DSM 13 (1 genes); Bacillus pumilus SAFR-032 (1 genes); Paenibacillus sp. JDR-2 (14 genes); Anoxybacillus flavithermus WK1 (35 genes)

Regulated gene orthologs, most conserved first:
- metE (5-methyltetrahydropteroyltriglutamate--homocysteine methyltransferase (EC 2.1.1.14)): 5 of 9 genomes (ABC1449, BC4003, BH0438, BLi01422, BPUM_1215)
- btuF (Vitamin B12 ABC transporter, B12-binding component BtuF): 5 of 9 genomes (BSU33180, GK2266, BH1585, Pjdr2_3355, Aflv_1041)
- btuC (Vitamin B12 ABC transporter, permease component BtuC): 5 of 9 genomes (BSU33170, GK2265, BH1586, Pjdr2_3354, Aflv_1042)
- btuD-cbiZ (Vitamin B12 ABC transporter, ATPase component BtuD / Adenosylcobinamide amidohydrolase (EC 3.5.1.90)): 4 of 9 genomes (BSU33160, GK2264, BH1587, Aflv_1043)
- pduO (Cob(I)alamin adenosyltransferase PduO (EC 2.5.1.17)): 4 of 9 genomes (BSU33150, GK2257, BH1595, Aflv_1050)
- cobT (Nicotinate-nucleotide--dimethylbenzimidazole phosphoribosyltransferase (EC 2.4.2.21)): 4 of 9 genomes (GK1793, BH0284, Pjdr2_3352, Aflv_2169)
- cbiB (Adenosylcobinamide-phosphate synthase): 4 of 9 genomes (GK2263, BH1588, Pjdr2_3350, Aflv_1044)
- cobD (L-threonine 3-O-phosphate decarboxylase (EC 4.1.1.81)): 4 of 9 genomes (GK2262, BH1589, Pjdr2_3348, Aflv_1045)
- cobU (Adenosylcobinamide-phosphate guanylyltransferase (EC 2.7.7.62)): 4 of 9 genomes (GK2261, BH1590, Pjdr2_3351, Aflv_1046)
- cobS (Cobalamin synthase): 4 of 9 genomes (GK2260, BH1592, Pjdr2_3349, Aflv_1047)
- nrdA (Ribonucleotide reductase of class Ia (aerobic), alpha subunit (EC 1.17.4.1)): 3 of 9 genomes (GK0911, BH0501, Aflv_0393)
- nrdB (Ribonucleotide reductase of class Ia (aerobic), beta subunit (EC 1.17.4.1)): 3 of 9 genomes (GK0912, BH0502, Aflv_0390)
- cbiP (Cobyric acid synthase): 3 of 9 genomes (GK1795, BH1591, Aflv_2170)
- cobC (Alpha-ribazole-5'-phosphate phosphatase (EC 3.1.3.73)): 3 of 9 genomes (GK2259, BH1593, Aflv_1048)
- cobU2 (Adenosylcobinamide-phosphate guanylyltransferase (EC 2.7.7.62)): 3 of 9 genomes (GK2258, BH1594, Aflv_1049)
- cbiW (Putative 2Fe-2S ferredoxin CbiW involved in B12 biosynthesis): 2 of 9 genomes (GK1810, Aflv_2185)
- cbiM (Substrate-specific component CbiM of cobalt ECF transporter): 2 of 9 genomes (GK1809, Aflv_2184)
- cbiN (Additional substrate-specific component CbiN of cobalt ECF transporter): 2 of 9 genomes (GK1808, Aflv_2183)
- cbiQ (Transmembrane component CbiQ of energizing module of cobalt ECF transporter): 2 of 9 genomes (GK1807, Aflv_2182)
- cbiO (ATPase component CbiO of energizing module of cobalt ECF transporter): 2 of 9 genomes (GK1806, Aflv_2181)
- cbiH (Cobalt-precorrin-3b C17-methyltransferase): 2 of 9 genomes (GK1805, Aflv_2180)
- cbiX (Sirohydrochlorin cobaltochelatase (EC 4.99.1.3)): 2 of 9 genomes (GK1804, Aflv_2179)
- cbiJ (Cobalt-precorrin-6x reductase (EC 1.3.1.54)): 2 of 9 genomes (GK1803, Aflv_2178)
- cbiC (Cobalt-precorrin-8x methylmutase (EC 5.4.1.2)): 2 of 9 genomes (GK1802, Aflv_2177)
- cbiD (Cobalt-precorrin-6 synthase, anaerobic (EC 2.1.1.-)): 2 of 9 genomes (GK1801, Aflv_2176)
- cbiET (Cobalt-precorrin-6y C5-methyltransferase (EC 2.1.1.-) / Cobalt-precorrin-6y C15-methyltransferase [decarboxylating] (EC 2.1.1.-)): 2 of 9 genomes (GK1800, Aflv_2175)
- cbiL (Cobalt-precorrin-2 C20-methyltransferase (EC 2.1.1.130)): 2 of 9 genomes (GK1799, Aflv_2174)
- cbiF (Cobalt-precorrin-4 C11-methyltransferase (EC 2.1.1.133)): 2 of 9 genomes (GK1798, Aflv_2173)
- cbiG (Cobalamin biosynthesis protein CbiG): 2 of 9 genomes (GK1797, Aflv_2172)
- cbiA (Cobyrinic acid A,C-diamide synthase): 2 of 9 genomes (GK1796, Aflv_2171)
- cobA (Uroporphyrinogen-III methyltransferase (EC 2.1.1.107)): 2 of 9 genomes (GK1792, Aflv_2168)
- btuR (Cob(I)alamin adenosyltransferase (EC 2.5.1.17)): 2 of 9 genomes (GK1791, Aflv_2167)
- cblT (Substrate-specific component CblT of predicted B12-regulated ECF transporter for dimethylbenzimidazole): 2 of 9 genomes (GK2256, Aflv_1051)
- cblS (Predicted alpha-ribazole-5-phosphate synthase CblS for cobalamin biosynthesis): 2 of 9 genomes (GK2255, Aflv_1052)
- achX (Predicted thioesterase): 1 of 9 genomes (BH0798)
- Pjdr2_2684 (S-layer domain protein): 1 of 9 genomes (Pjdr2_2684)
- Pjdr2_2685 (Hypothetical protein): 1 of 9 genomes (Pjdr2_2685)
- Pjdr2_2686 (Transmembrane component of B12-regulated ECF transporter): 1 of 9 genomes (Pjdr2_2686)
- Pjdr2_2687 (Duplicated ATPase component B12-regulated ECF transporter): 1 of 9 genomes (Pjdr2_2687)
- Pjdr2_2688 (Substrate-specific component of B12-regulated ECF transporter): 1 of 9 genomes (Pjdr2_2688)
- btuD (Vitamin B12 ABC transporter, ATPase component BtuD): 1 of 9 genomes (Pjdr2_3353)
- cbiZ (Adenosylcobinamide amidohydrolase (EC 3.5.1.90)): 1 of 9 genomes (Pjdr2_3347)

Regulog: Cobalamin - Bacillales
Biological process: Cobalamin biosynthesis
Effector: Adenosylcobalamin
Regulator family: RF00174
